Cajanus cajan extract
Mesocricetus auratus, Comparative Toxicogenomics Database, MeSH C553724

Cajanus cajan extract results in increased expression of mRNA:
- CPT1A, CYP7A1, LDLR (PMID 23287313)

Interactions in context:
- Cajanus cajan extract inhibits the reaction [Dietary Fats results in decreased expression of APOA1 protein] (PMID 23287313)
- Cajanus cajan extract inhibits the reaction [Dietary Fats results in decreased expression of APOB protein] (PMID 23287313)
- Cajanus cajan extract inhibits the reaction [Dietary Fats results in decreased activity of CAT protein] (PMID 23287313)
- Cajanus cajan extract inhibits the reaction [Dietary Fats results in decreased expression of CPT1A mRNA] (PMID 23287313)
- [Cajanus cajan extract results in increased expression of CPT1A mRNA] which results in decreased abundance of Fatty Acids (PMID 23287313)
- Cajanus cajan extract inhibits the reaction [Dietary Fats results in decreased expression of CYP7A1 mRNA] (PMID 23287313)
- [[Cajanus cajan extract results in increased expression of CYP7A1 mRNA] co-treated with [Cajanus cajan extract results in increased expression of LDLR mRNA]] results in decreased abundance of Cholesterol (PMID 23287313)
- [[Cajanus cajan extract results in increased expression of CYP7A1 mRNA] co-treated with [Cajanus cajan extract results in increased expression of LDLR mRNA]] results in increased metabolism of Cholesterol (PMID 23287313)
- [[[Cajanus cajan extract results in increased expression of CYP7A1 mRNA] co-treated with [Cajanus cajan extract results in increased expression of LDLR mRNA]] results in increased metabolism of Cholesterol] which results in increased chemical synthesis of Bile Acids and Salts (PMID 23287313)
- Cajanus cajan extract inhibits the reaction [Dietary Fats results in decreased expression of LDLR mRNA] (PMID 23287313)
